A compound

## Properties
Formula: C19H28O3
Exact mass: 304.2038
Mol weight: 304.4238

The compound described above: 1,2,4,5-Tetrahydrotestolactone
KEGG compound C14912
Also called: D-Homo-17a-oxa-5alpha-androstane-3,17-dione

## Cross-references
CAS: 7801-32-3
PubChem: 17395910
ChEBI: 79437
NIKKAJI: J1.061.678F
